Pathway: L-histidine biosynthesis
Organism: Saccharopolyspora erythraea (strain ATCC 11635 / DSM 40517 / JCM 4748 / NBRC 13426 / NCIMB 8594 / NRRL 2338)

Class: Amino-acid biosynthesis

Sub-pathway: L-histidine from 5-phospho-alpha-D-ribose 1-diphosphate
Step 1 of 9: ATP phosphoribosyltransferase, gene hisG (SACE_2238), UniProt A4FBW8, EC 2.4.2.17
  1-(5-phospho-beta-D-ribosyl)-ATP + diphosphate = 5-phospho-alpha-D-ribose 1-diphosphate + ATP [RHEA:18473]
  Cofactors: Mg(2+)
  Regulation: Feedback inhibited by histidine.
  Location: Cytoplasm
  Evidence for the pathway: by sequence model
Step 2 of 9: Phosphoribosyl-ATP pyrophosphatase, gene hisE (SACE_2237), UniProt A4FBW7, EC 3.6.1.31
  1-(5-phospho-beta-D-ribosyl)-ATP + H2O = 1-(5-phospho-beta-D-ribosyl)-5'-AMP + diphosphate + H(+) [RHEA:22828]
  Location: Cytoplasm
  Evidence for the pathway: by sequence model
Step 3 of 9: Phosphoribosyl-AMP cyclohydrolase, gene hisI (SACE_5755), UniProt A4FLL5, EC 3.5.4.19
  1-(5-phospho-beta-D-ribosyl)-5'-AMP + H2O = 1-(5-phospho-beta-D-ribosyl)-5-[(5-phospho-beta-D-ribosylamino)methylideneamino]imidazole-4-carboxamide [RHEA:20049]
  Cofactors: Mg(2+), Zn(2+)
  Location: Cytoplasm
  Function: Catalyzes the hydrolysis of the adenine ring of phosphoribosyl-AMP.
  Evidence for the pathway: by sequence model
Step 4 of 9: 1-(5-phosphoribosyl)-5-[(5-phosphoribosylamino)methylideneamino] imidazole-4-carboxamide isomerase, gene hisA (SACE_5759), UniProt A4FLL9, EC 5.3.1.16
  1-(5-phospho-beta-D-ribosyl)-5-[(5-phospho-beta-D-ribosylamino)methylideneamino]imidazole-4-carboxamide = 5-[(5-phospho-1-deoxy-D-ribulos-1-ylimino)methylamino]-1-(5-phospho-beta-D-ribosyl)imidazole-4-carboxamide [RHEA:15469]
  Location: Cytoplasm
  Evidence for the pathway: by sequence model
Step 6 of 9: Imidazoleglycerol-phosphate dehydratase, gene hisB (SACE_5776), UniProt A4FLN6, EC 4.2.1.19
  D-erythro-1-(imidazol-4-yl)glycerol 3-phosphate = 3-(imidazol-4-yl)-2-oxopropyl phosphate + H2O [RHEA:11040]
  Location: Cytoplasm
  Evidence for the pathway: by sequence model
